Module M12: sodium ion transport
Bacillus subtilis subsp. subtilis str. 168, Abasy Atlas

Enriched processes: sodium ion transport (GO:0006814, q = 9.3e-04)
Method: natural decomposition of the regulatory network into locally independent modules

Genes:
- natA: ABC transporter ATP-binding protein
- natB: sodium efflux ABC transporter permease NatB
- natR: transcriptional regulator
